Schematic showing inter-relationships of clustered genes associated with fatty acid, lipid and lipoprotein homeostasis based on differentially-expressed genes identified in lacrimal glands of C57BL/6.NOD-Aec1Aec2 mice
Differential Gene Expressions in the Lacrimal Gland During Development and Onset of Keratoconjunctivitis Sicca in Sjögren's Syndrome (SjS)-Like Disease of the C57BL/6.Nod-Aec1aec2 Mouse. Cuong Q. Nguyen, et al. Exp Eye Res. ;88(3):398-409. PMC2699904, Figure 8

Schematic showing inter-relationships of clustered genes associated with fatty acid, lipid and lipoprotein homeostasis based on differentially-expressed genes identified in lacrimal glands of C57BL/6.NOD-Aec1Aec2 mice. Associations of the differentially-expressed genes to fatty acid, lipid and lipoprotein homeostasis were annotated using Pathway Studio and PANTHER softwares.

Candidate Homo sapiens genes, from OCR of the figure and alias matching: ACAT1, ACAT2, PMVK, STAT3, PEX19, FDFT1, SQLE, LSS, ABCA1
